A biochemical reaction

Equation:
(-)-Betonicine <=> Turicine

Compounds:
(-)-Betonicine (C08269, C7H13NO3)
Turicine (C21513, C7H13NO3)

Substrate-product pairs:
(-)-Betonicine / Turicine (RC03486)

This reaction is 4-hydroxyproline-betaine 2-epimerase.
KEGG reaction R11630

Enzymes:
4-hydroxyproline betaine 2-epimerase (EC 5.1.1.22)

Orthologs:
4-hydroxyproline betaine 2-epimerase (hpbD, K21617)
